tRNA N(3)-methylcytidine methyltransferase METTL6
KEGG ortholog K00599
Symbol: METTL6
EC: 2.1.1.-

Reactions catalysed
3-Hydroxyanthranilate + S-Adenosyl-L-methionine <=> 3-Methoxyanthranilate + S-Adenosyl-L-homocysteine (R02671)
Serotonin + 5-Methyltetrahydrofolate <=> 5-Methoxytryptamine + Tetrahydrofolate (R02912)
Xanthurenic acid + S-Adenosyl-L-methionine <=> 8-Methoxykynurenate + S-Adenosyl-L-homocysteine (R03955)
R + Se-Adenosylselenomethionine <=> CH3-R + Se-Adenosyl-L-selenohomocysteine (R04939)

Functional classification
KEGG Orthology (KO) > Brite Hierarchies > Protein families: genetic information processing > Transfer RNA biogenesis
Transfer RNA biogenesis > Eukaryotic type > tRNA modification factors > Methyltransferases

Genes in model organisms
Homo sapiens (human): BUD23, METTL6, HEMK1, METTL2B
Mus musculus (house mouse): Mettl6
Drosophila melanogaster (fruit fly): CG34195
Caenorhabditis elegans (nematode): metl-6
Arabidopsis thaliana (thale cress): AT1G54650, AT2G26200
Rattus norvegicus (rat): Mettl6
Danio rerio (zebrafish): mettl6
Schizosaccharomyces pombe (fission yeast): trm141
Oryza sativa japonica (Japanese rice): 4331587, 4343016

Cross-references
COG: COG0500

References
Xu L et al. Three distinct 3-methylcytidine (m(3)C) methyltransferases modify tRNA and mRNA in mice and humans. J Biol Chem 292:14695-14703 (2017) doi:10.1074/jbc.M117.798298
